Relations of Homo sapiens NSDHL in Recon X, through Pathway Commons
These relations were computed from reaction records, so a cited paper may support only one of the underlying steps.

NSDHL catalyses a step that follows the step catalysed by MSMO1 [PMID 240818, 4401584, 7228857, 8663358, 10710235, 12829805 and 1 more].
NSDHL catalyses a step that precedes the step catalysed by HSD17B4 [PMID 12829805]; MSMO1 [PMID 10710235, 12829805, 14506130].
NSDHL controls production of zymosterol intermediate 2 [PMID 4401584, 10710235, 14506130].